Organism: Homo sapiens

Steps in order:

(1) PDPK1 binds PRKCZ
3-phosphoinositide dependent protein kinase-1 (PDPK1, also known as PDK1) and Protein kinase C zeta type (PRKCZ, also known as PKC zeta) are associated in fibroblasts.
PDK1:PIP3 [plasma membrane] + PRKCZ [cytosol] → PDPK1:PIP3:PRKCZ [plasma membrane]
Where:
  PDK1:PIP3 = complex of PIP3, PDPK1
  PIP3 = 1-phosphatidyl-1D-myo-inositol 3,4,5-trisphosphate(7-)
  PDPK1:PIP3:PRKCZ = complex of PDK1:PIP3, PRKCZ
References, PMID: 11825911, 9768361
Follows, from another pathway: PIP3 recruits PDPK1 to the membrane
Followed by: step 2

(2) PDPK1 activates PRKCZ
3-phosphoinositide dependent protein kinase-1 (Pdpk1, also known as Pdk1 and PKB kinase because of its activity at Protein kinase B) phosphorylates T410 of protein kinase C zeta type (Prkcz, also known as PKC zeta), leading to activation. The motif surrounding T410 is highly conserved in other PKC family members suggesting that Pdpk1 might activate other PKCs.
PDPK1:PIP3:PRKCZ [plasma membrane] + ATP [cytosol] → ADP [cytosol] + PDPK1:PIP3:p-T410-PRKCZ [plasma membrane]
Catalysed by: PDPK1:PIP3:PRKCZ [plasma membrane], 3-phosphoinositide-dependent protein kinase activity (active unit: PDPK1) (EC 2.7.11.1)
Where:
  PDPK1:PIP3:p-T410-PRKCZ = complex of PDK1:PIP3, p-T410-PRKCZ
  p-T410-PRKCZ: with O-phospho-L-threonine at 410
References, PMID: 9768361
Followed by: step 3

(3) PRKCZ autophosphorylates downstream of estrogen stimulation
PKC zeta (PRKCZ) is serine phosphorylated downstream of ESR1 and estradiol stimulation. Serine phosphorylation is required for recruitment of RAS to the ESR1 complex, the estrogen-stimulated translocation of ERK2 to the nucleus and for entry into S phase (Castoria et al, 2004). Mutation of threonine 410, which is required for PRKCZ activation, abolishes serine phosphorylation, suggesting the enzyme autophosphorylates (Castoria et al, 2004).
PDPK1:PIP3:p-T410-PRKCZ [plasma membrane] + ATP [cytosol] → ADP [cytosol] + PDPK1:PIP3:pS, p-T410 PRKCZ [plasma membrane]
Catalysed by: PDPK1:PIP3:p-T410-PRKCZ [plasma membrane], protein serine/threonine kinase activity (active unit: p-T410-PRKCZ) (EC 2.7.11.-)
Where:
  PDPK1:PIP3:pS, p-T410 PRKCZ = complex of PDK1:PIP3, pS, p-T410-PRKCZ
  pS, p-T410-PRKCZ: with O-phospho-L-threonine at 410, O-phospho-L-serine
References, PMID: 15314172
Followed by: step 4

(4) PRKCZ recruits RAS in response to estrogen stimulation
RAS is recruited to a complex that also contains SRC, PRKCZ and the p85 subunit of PI3K in response to estrogen stimulation (Castoria et al, 2004). RAS signaling downstream of ESR1 contributes to cell cycle progression through the induction of cyclin D transcription and the nuclear export of CDKN1B (Castoria et al, 1999; Castoria et al, 2001; Migliaccio et al, 1996; Rodier et al, 2002; reviewed in Castoria et al, 2010; Arnal et al, 2017).
p21 RAS:GDP + PDPK1:PIP3:pS, p-T410 PRKCZ → PDPK1:PIP3:pS, p-T410 PRKCZ:p21 RAS:GDP
Takes place in: plasma membrane
Where:
  p21 RAS:GDP = complex of GDP, mature p21 RAS
  mature p21 RAS = any of S-Farn-Me-PalmS KRAS4A, S-Farn-Me PalmS NRAS, S-Farn-Me-2xPalmS HRAS, S-Farn-Me KRAS4B
  S-Farn-Me-PalmS KRAS4A: with S-farnesyl-L-cysteine methyl ester at 186, S-palmitoyl-L-cysteine at 180
  S-Farn-Me PalmS NRAS: with S-farnesyl-L-cysteine methyl ester at 186, S-palmitoyl-L-cysteine at 181
  S-Farn-Me-2xPalmS HRAS: with S-farnesyl-L-cysteine methyl ester at 186, S-palmitoyl-L-cysteine at 181, S-palmitoyl-L-cysteine at 184
  S-Farn-Me KRAS4B: with S-farnesyl-L-cysteine methyl ester at 185
  PDPK1:PIP3:pS, p-T410 PRKCZ:p21 RAS:GDP = complex of p21 RAS:GDP, PDPK1:PIP3:pS, p-T410 PRKCZ
References, PMID: 19879889, 10228164, 11689445, 11726503, 8635462, 28539435, 15314172
Followed by: step 6, step 5

(5) PRKCZ stimulates RAS nucleotide exchange in response to estrogen
Estrogen stimulation promotes nucleotide exchange on RAS in a number of cell lines, leading to RAS signaling and cell cycle progression (Atkas et al, 1997; Cheng et al, 1998; Kawada et al, 1997; Castoria et al, 1999; Castoria et al, 2001). RAS activation depends on recruitment of SRC, PI3K and PRKCZ, and the complex likely also includes SOS, although this has not been explicitly demonstrated (Migliaccio et al, 1996; Castoria et al, 2004; reviewed in Castoria et al, 2010).
PDPK1:PIP3:pS, p-T410 PRKCZ:p21 RAS:GDP → PDPK1:PIP3:pS, p-T410 PRKCZ:p21 RAS:GTP
Takes place in: plasma membrane
Where:
  PDPK1:PIP3:pS, p-T410 PRKCZ:p21 RAS:GTP = complex of p21 RAS:GTP, PDPK1:PIP3:pS, p-T410 PRKCZ
  p21 RAS:GTP = complex of GTP, mature p21 RAS
References, PMID: 19879889, 9264403, 10228164, 11689445, 8635462, 9448290, 9199319, 15314172

(6) ESR1- and PRCKZ-dependent MAPK1 translocation to the nucleus
MAPK1 (also known as ERK2) translocates to the nucleus in response to estrogen stimulation several cell lines in a manner that also depends on SRC, PI3K and PRCKZ (Castoria et al, 2004). RAS signaling and ERK2 nuclear translocation promotes estrogen-dependent stimulation of cell cycle progression (Castoria et al, 1999; Castoria et al, 2001; Migliaccio et al, 1996; Castoria et al, 2004; Rodier et al, 2002; Foster et al, 2003;reviewed in Castoria et al, 2010).
p-T185,Y187 MAPK1 dimer [cytosol] → p-Y185,Y187 MAPK1 dimer [nucleoplasm]
Positive regulators: PDPK1:PIP3:pS, p-T410 PRKCZ:p21 RAS:GTP [plasma membrane]
Where:
  p-T185,Y187 MAPK1 dimer = complex of 2 p-T185,Y187-MAPK1
  p-T185,Y187-MAPK1: with O-phospho-L-threonine at 185, O4'-phospho-L-tyrosine at 187
  p-Y185,Y187 MAPK1 dimer = complex of 2 p-T185,Y187-MAPK1
References, PMID: 19879889, 10228164, 11689445, 11726503, 8635462, 12904306, 15314172

Members (6): HRAS, KRAS, MAPK1, NRAS, PDPK1, PRKCZ

Pathway: Estrogen-stimulated signaling through PRKCZ
Reactome R-HSA-9634635

Parent pathway: Extra-nuclear estrogen signaling

Atypical protein kinases lack the calcium binding C2 domain and are unresponsive to diacylglycerol and phorbol ester, but instead respond to PIP3 generation downstream of PI3K signaling. Atypical protein kinase C zeta (PRKCZ) is activated downstream of estrogen stimulation is MCF7 breast cancer cells and contributes estrogen-dependent proliferation through MAPK pathway activation (Castoria et al, 2004).
References, PMID: 15314172